cebpb (ZFIN:ZDB-GENE-020111-3)
GO-CAM causal activity model. Organism: Danio rerio.

Annotated activities:
- cebpb acts causally upstream of or within response to yeast [PMID 23947337]
- cebpb acts causally upstream of or within response to bacterium [PMID 17804254]
- cebpb acts causally upstream of or within negative regulation of gene expression [PMID 20850014]